Pathway figure: Schematic of the mechanism of NMs-mediated SCs in PNR
Paper: Regulation of nanomaterials in peripheral nerve regeneration from a microenvironmental perspective: biological effects and mechanisms. Xiner Tan, et al. Mater Today Bio. 2025 Jun;32(NA). PMC12124646, F3
Candidate Homo sapiens genes, from OCR of the figure and alias matching: NMS, MTOR, STAT3, MBP, GDNF, BDNF, RAC1, PMP22, MAG

Caption: A schematic of the mechanism of NMs-mediated SCs in PNR. (A) NMs can induce reprogramming of SCs into repair SCs by activating the key transcription factor c-Jun. (B) NMs can enhance the clearance of myelin debris by activating autophagy in repair SCs. (C) Nanofibers can promote SCs migration and subsequent formation of Bungner's bands by regulating integrin receptor-associated signaling pathways that modulate cytoskeletal reorganization. (D) NMs, including nanofibers and electroactive NMs, can stimulate SCs proliferation and Bungner's band formation through the activation of YAP/TAZ signaling and calcium ion (Ca2+) pathways. (E) NMs can facilitate the transition of repair SCs into myelinating SCs by upregulating myelination-specific genes
